The Proton-pumping H2:Sulfur Oxidoreductase (H+-HSO) Family (TC 9.C.16)

Transporter Classification Database family. Class 9: Incompletely Characterized Transport Systems; subclass 9.C: Functionally characterized transporters lacking identified sequences.

ATP synthase catalyzes ATP synthesis at the expense of an electrochemical ion gradient across a membrane that can be generated by different exergonic reactions. Sulfur reduction is the main energy-yielding reaction in the hyperthermophilic strictly anaerobic Crenarchaeon Ignicoccus hospitalis. This organism is unusual in having an inner and an outer membrane that are separated by a huge intermembrane compartment. Kuper et al. (2010) showed with whole I. hospitalis cells, that the ATP synthase and H2:sulfur oxidoreductase complexes of this organism are located in the outer membrane. These two enzyme complexes are mandatory for the generation of an electrochemical gradient and for ATP synthesis. Thus, among all prokaryotes possessing two membranes in their cell envelope (including Planctomycetes, gram-negative bacteria), I. hospitalis is a unique organism, with an energized outer membrane and ATP synthesis within the periplasmic space. In addition, DAPI staining and EM analyses showed that DNA and ribosomes are localized in the cytoplasm, leading to the conclusion that in I. hospitalis energy conservation is separated from information processing and protein biosynthesis. This raises questions regarding the function of the two membranes, the interaction between these compartments, and the general definition of a cytoplasmic membrane (Küper et al., 2010).